1,10-phenanthroline
Bos taurus, Comparative Toxicogenomics Database, MeSH C025205

1,10-phenanthroline analog binds to protein:
- ALB (PMID 25641192)

Interactions in context:
- 1,10-phenanthroline inhibits the reaction [RPE65 protein affects the metabolism of Vitamin A] (PMID 16319067)
- ferric sulfate inhibits the reaction [1,10-phenanthroline inhibits the reaction [RPE65 protein affects the metabolism of Vitamin A]] (PMID 16319067)
